Organism: Francisella tularensis subsp. holarctica (strain FTNF002-00 / FTA)

Member: Bifunctional protein FolD, gene folD (FTA_0417), UniProt A7NA91, EC 1.5.1.5, 3.5.4.9
  (6R)-5,10-methylene-5,6,7,8-tetrahydrofolate + NADP(+) = (6R)-5,10-methenyltetrahydrofolate + NADPH [RHEA:22812]
  (6R)-5,10-methenyltetrahydrofolate + H2O = (6R)-10-formyltetrahydrofolate + H(+) [RHEA:23700]
  Evidence for the pathway: by sequence model
Member: Serine hydroxymethyltransferase, gene glyA (FTA_0743), UniProt A7NB66, EC 2.1.2.1
  (6R)-5,10-methylene-5,6,7,8-tetrahydrofolate + glycine + H2O = (6S)-5,6,7,8-tetrahydrofolate + L-serine [RHEA:15481]
  Cofactors: pyridoxal 5'-phosphate
  Location: Cytoplasm
  Function: Catalyzes the reversible interconversion of serine and glycine with tetrahydrofolate (THF) serving as the one-carbon carrier. This reaction serves as the major source of one-carbon groups required for the biosynthesis of purines, thymidylate, methionine, and other important biomolecules. Also exhibits THF-independent aldolase activity toward beta-hydroxyamino acids, producing glycine and aldehydes, via a retro-aldol mechanism.
  Evidence for the pathway: by sequence model

Pathway: tetrahydrofolate interconversion (one-carbon metabolism) in Francisella tularensis subsp. holarctica (strain FTNF002-00 / FTA).
